# Ulodesine succinate (USAN)
KEGG drug D10432
Also called: Ulodesine hemisuccinate monohydrate

## Properties
* Formula: (C12H16N4O3)2. C4H6O4. 2H2O
* Exact mass: 682.2922
* Mol weight: 682.68

## Efficacy
* Gout suppressant

## Targets
* PNP

## Pathways of the targets
* Purine metabolism (hsa00230)
* Pyrimidine metabolism (hsa00240)
* Nicotinate and nicotinamide metabolism (hsa00760)

## Classification
* Target-based classification of drugs > Enzymes > Transferases (EC2) > Pentosyltransferases > PNP

## Comment
* Treatment of gout
* Chemical structure group: DG01881

## Cross-references
* CAS: 1095173-41-3
* PubChem: 172232525
